col17a1b (ZFIN:ZDB-GENE-030131-7145)
GO-CAM causal activity model. Organism: Danio rerio.

Annotated activities:
- col17a1b acts causally upstream of or within lateral line system development [mutant phenotype: PMID 20670682]